Where are we now? Emerging opportunities and challenges in the management of secondary hyperparathyroidism in patients with non-dialysis chronic kidney disease
Where are we now? Emerging opportunities and challenges in the management of secondary hyperparathyroidism in patients with non-dialysis chronic kidney disease. Markus Ketteler, et al. J Nephrol. 2021;34(5):1405-1418. PMC8494658, F3

Vitamin D metabolism [, ]. Vitamin D3 is generated in the skin under the influence of UV-B radiation, vitamin D2 and D3 are obtained from dietary sources by absorption through the intestine. In the liver, circulating vitamin D is converted to 25(OH)D by 25-hydroxylase (CYP2RI, CYP27A1). 25(OH)D is then converted to the active vitamin D metabolite, 1,25(OH)2D in the kidney and in extra-renal locations such as the parathyroid gland by the enzyme 1-α-hydroxylase (CYP27B1). 1-α-hydroxylase is regulated by several negative feedback mechanisms, including PTH, calcitonin, and FGF-23. Active vitamin D can be deactivated by 24-hydroxylase. The activity of 24-hydroxylase (CYP24A1) to degrade 25(OH)D and 1,25(OH)2D is governed by these negative feedback loops, and is a key determinant of the net amount of active vitamin D. Blue boxes represent where the therapeutic forms of vitamin D enter the metabolic pathway

Automatic matches of the figure's words to Homo sapiens gene names (unchecked): VIT, CYP27A1, CYP24A1, CYP27B1
